Regulog: BirA - Pseudomonadaceae
Species: Pseudomonadaceae
Database: RegPrecise 3
Biological process: Biotin biosynthesis
Effector: Biotin
Regulator family: BirA
Regulator type: Transcription factor
Regulation mode: repressor
Genomes: Azotobacter vinelandii AvOP (5 genes); Pseudomonas putida KT2440 (6 genes); Pseudomonas aeruginosa PAO1 (5 genes); Pseudomonas fluorescens Pf-5 (6 genes); Pseudomonas syringae pv. tomato str. DC3000 (6 genes); Pseudomonas stutzeri A1501 (6 genes); Pseudomonas entomophila L48 (6 genes); Pseudomonas mendocina ymp (6 genes)
Most common sites: CTGTCAACC-(15)-GGTTTACAT, ATGTAAACC-(15)-GGTTGACAG, CTGTCAACC-(15)-GGTTTACAA, TTGTAAACC-(15)-GGTTGACAG, CTGTCAACT-(15)-GGTTTACAA, TTGTAAACC-(15)-AGTTGACAG

Regulated gene orthologs, most conserved first:
- bioB (Biotin synthase (EC 2.8.1.6)): 8 of 8 genomes (Avin_05980, PP0362, PA0500, PFL_5693, PSPTO0494, PST_3866, PSEEN5121, Pmen_4088)
- bioF (8-amino-7-oxononanoate synthase (EC 2.3.1.47)): 8 of 8 genomes (Avin_05990, PP0363, PA0501, PFL_5692, PSPTO0495, PST_3865, PSEEN5120, Pmen_4087)
- bioH (hypothetical protein): 8 of 8 genomes (Avin_06000, PP0364, PA0502, PFL_5691, PSPTO0496, PST_3864, PSEEN5119, Pmen_4086)
- bioC (Biotin synthesis protein bioC): 8 of 8 genomes (Avin_06010, PP0365, PA0503, PFL_5690, PSPTO0497, PST_3863, PSEEN5118, Pmen_4085)
- COG1040 (Competence protein F homolog, phosphoribosyltransferase domain; protein YhgH required for utilization of DNA as sole source of carbon and energy): 7 of 8 genomes (Avin_05970, PP0361, PFL_5694, PSPTO0493, PST_3867, PSEEN5122, Pmen_4090)
- bioD (Dethiobiotin synthetase (EC 6.3.3.3)): 6 of 8 genomes (PP0366, PA0504, PFL_5689, PSPTO0498, PST_3862, PSEEN5117)
